# coiled-coil domain-containing protein 61
KEGG ortholog K16755
Symbol: CCDC61

## Functional classification
* KEGG Orthology (KO) > Brite Hierarchies > Protein families: genetic information processing > Chromosome and associated proteins
* Chromosome and associated proteins > Eukaryotic type > Centrosome formation proteins > Other centrosome associated proteins

## Genes in model organisms
* Homo sapiens (human): CCDC61
* Mus musculus (house mouse): Ccdc61
* Rattus norvegicus (rat): Ccdc61
* Danio rerio (zebrafish): ccdc61

## References
* Pizon V et al. hVFL3/CCDC61 is a component of mother centriole subdistal appendages required for centrosome cohesion and positioning. Biol Cell 112:22-37 (2020) PMID:31789463
